Data on one enzyme class from the literature (BRENDA) (part 1 of 2)
Reaction: a glutathione-S-conjugate + H2O = an (L-cysteinylglycine)-S-conjugate + L-glutamate

Reaction and mechanism:
- glutathione + H2O = L-cysteinylglycine + L-glutamate (ping-pong kinetics mechanism, in which an acyl enzyme intermediate is formed); Helicobacter pylori [Shibayama 2007]

Natural substrates and products:
- (S,S)-gamma-glutamyl-(cis-S-1-propenyl)-thioglycine + H2O -> (S)-(cis-S-1-propenyl)thioglycine + L-glutamate; Toona sinensis [Liu 2016]

Substrates and products:
- enzyme additionally catalyzes the reaction of EC 2.3.2.2, gamma-glutamyltransferase; Saccharomyces cerevisiae [Mehdi 2001]
- no substrate: gamma-glutamyl L-leucine; Homo sapiens [Wickham 2011]
- protein additionally has EC 2.3.2.2, gamma-glutamyltransferase activity; Homo sapiens [Wickham 2011]
- the enzyme also shows transpeptidase activity; Bacillus licheniformis, Bacillus licheniformis ER-15, Bacillus licheniformis ER15 [Bindal 2017]
- 7-(gamma-L-glutamylamino)-4-methylcoumarin + H2O -> 7-amino-4-methylcoumarin + L-glutamate; Escherichia coli, Homo sapiens [Nakajima 2014]
- diclofenac-S-acyl-glutathione + H2O -> diclofenac-S-acyl-L-cysteinylglycine + L-glutamate; Rattus norvegicus, Bos taurus [Grillo 2008]
- gamma-glutamyl L-leucine + H2O -> L-leucine + L-glutamate; Homo sapiens [Wickham 2011]
- gamma-glutamyl-p-nitroanilide + H2O -> L-glutamate + p-nitroaniline (hydrolytic activity); Bacillus licheniformis [Bindal 2017]
- gamma-glutamyl-p-nitroanilide + H2O -> L-glutamate + p-nitroaniline (the enzyme has low hydrolase activity and high gamma-glutamyl transpeptidase activity); Aspergillus nidulans [Spitzmüller 2016]
- glutathione + H2O -> L-cysteinylglycine + L-glutamate; Bacillus subtilis, Bacillus subtilis 168, Helicobacter pylori, Homo sapiens [Minami 2004, Shibayama 2007, Zhou 2018]
- glutathione + H2O -> L-cysteinylglycine + L-glutamate (product: the reaction consists of two steps. First the active O atom of Thr391 attacks the carbonyl carbon atom of the gamma-glutamyl compound to form the gamma-glutamyl-enzyme intermediate, and then the gamma-glutamyl moiety is transferred to another substrate, i.e. reaction of EC 2.3.2.2, or the gamma-glutamyl-enzyme bond is hydrolyzed to reform the resting enzyme. The second step of the reaction, the hydrolysis of the intermediate, is much slower than the first reaction step); Escherichia coli [Okada 2007]
- glutathione S-bimane + H2O -> L-cysteinylglycyl S-bimane + L-glutamate; Arabidopsis thaliana [Grzam 2007]
- glutathione sulfonic acid + H2O -> ? + L-glutamate; Homo sapiens [Wickham 2011]
- glutathione-S-monobromobimane conjugate + H2O -> L-cysteinylglycine-S-monobrombimane conjugate + L-glutamate; Arabidopsis thaliana [Ohkama-Ohtsu 2008]
- L-gamma-glutamyl-4-nitroanilide + H2O -> 4-nitroaniline + L-glutamate; Bacillus licheniformis, Bacillus subtilis, Bacillus amyloliquefaciens, Bacillus velezensis, Bacillus velezensis BGSC 10A6, Bacillus velezensis DSM 23117, Bacillus velezensis FZB42 [Lee 2017]
- L-glutamic acid 4-nitroanilide + H2O -> 4-nitroaniline + L-glutamate; Pseudomonas fluorescens, Pseudomonas fluorescens Pf-5 [Kushwaha 2014]
- L-glutamic acid-(4-nitroanilide) + H2O -> 4-nitroaniline + L-glutamate; Helicobacter pylori, Pseudomonas protegens, Pseudomonas protegens PfT-1, Bacillus licheniformis [Boanca 2007, Kushwaha 2014, Chi 2014]
- L-glutamine + H2O -> L-glutamate + NH3; Helicobacter pylori [Shibayama 2007]
- leukotriene C4 + H2O -> ?; Homo sapiens [Wickham 2011]
- oxidized glutathione + H2O -> ? + L-glutamate; Homo sapiens [Wickham 2011]
- reduced glutathione + H2O -> L-cysteinylglycine + L-glutamate; Homo sapiens [Wickham 2011]
- S-(2-(4-chlorophenoxy)-2-methylpropanoyl)glutathione + H2O -> S-(2-(4-chlorophenoxy)-2-methylpropanoyl)-L-cysteinylglycine + L-glutamate (i.e. clofibril-S-acylglutathione; product: the first step in the degradation of clofibril S-acylglutathione. complete degradation with formation of clofibryl-S-acyl-N-acetylcysteine and its disulfide, with no detection of clofibryl-S-acyl-cysteinylglycine thioester); Rattus norvegicus [Grillo 2001]
- S-(4-nitro-benzyl)glutathione + H2O -> S-(4-nitro-benzyl)-L-cysteinylglycine + L-glutamate; Homo sapiens [Wickham 2011]
- S-(5-hydroxy-2-pentyltetrahydrofuran-3-yl)glutathione + H2O -> S-(5-hydroxy-2-pentyltetrahydrofuran-3-yl)-L-cysteinylglycine + L-glutamate (product: the GGT-dependent metabolism of S-(5-hydroxy-2-pentyltetrahydrofuran-3-yl)glutathione in the V79 GGT cell line is associated with a considerable increase of cytotoxicity. The cytotoxic effect is dose- and time-dependent, with 100% cellular death at 200 mM S-(5-hydroxy-2-pentyltetrahydrofuran-3-yl)glutathione after 24 h incubation in V79 GGT cells); Homo sapiens [Enoiu 2002]
- S-linked bis-GSH conjugate of 1,6-hexamethylene diisocyanate + H2O -> bis(Cys-Gly)-1,6-hexamethylene diisocyanate + 2 L-glutamate; Homo sapiens [Wisnewski 2016]
- S-linked bis-GSH conjugate of 4,4'-methylene diphenyl diisocyanate + H2O -> bis(Cys-Gly)-4,4'-methylene diphenyl diisocyanate + 2 L-glutamate; Homo sapiens [Wisnewski 2016]
- S-linked mono-GSH conjugate of 1,6-hexamethylene diisocyanate + H2O -> (Cys-Gly)-1,6-hexamethylene diisocyanate + L-glutamate; Homo sapiens [Wisnewski 2016]
- S-linked mono-GSH conjugate of 4,4'-methylene diphenyl diisocyanate + H2O -> (Cys-Gly)-4,4'-methylene diphenyl diisocyanate + L-glutamate; Homo sapiens [Wisnewski 2016]
- S-methylglutathione + H2O -> S-methyl-L-cysteinylglycine + L-glutamate; Homo sapiens [Wickham 2011]

Metals and ions:
- Ca2+ (50 mM, 320% of initial activity); Pseudomonas fluorescens [Kushwaha 2014]
- Co2+ (1 mM, 217% of initial activity); Pseudomonas fluorescens [Kushwaha 2014]
- Mg2+ (50 mM, 313% of initial activity); Pseudomonas fluorescens [Kushwaha 2014]
- Mn2+ (50 mM, 301% of initial activity); Pseudomonas fluorescens [Kushwaha 2014]

Activators (+):
- Fe3+ (strong activation); Toona sinensis [Liu 2016]
- K+ (slight activation); Toona sinensis [Liu 2016]
- Mn2+ (slight activation); Toona sinensis [Liu 2016]

Inhibitors (-):
- neutral phosphonate diesters are more potent inhibitors than monoanionic phosphonates; Homo sapiens [Terzyan 2015]
- (2RS)-2-amino-4-((R)-1-[N-(carboxymethyl)carbamoyl]-2-chloroethyl(phenyl)-phosphono)butanoic acid (potent and irreversible inhibitor of enzyme, second-order rate constant value 188 per M and s, and good mimic of the putative transition state); Escherichia coli [Nakajima 2014]
- (2RS)-2-amino-4-((S)-1-[N-(carboxymethyl)carbamoyl]-2-phenylethyl(phenyl)-phosphono)butanoic acid (potent and irreversible inhibitor of enzyme, second-order rate constant value 389 per M and s, and good mimic of the putative transition state); Escherichia coli [Nakajima 2014]
- (2RS)-2-amino-4-((S)-1-[N-(carboxymethyl)carbamoyl]propyl(phenyl)-phosphono)butanoic acid (potent and irreversible inhibitor of human enzyme, second-order rate constant value 145 per M and s, and good mimic of the putative transition state); Homo sapiens [Nakajima 2014]
- 2-amino-4-[[3-(carboxymethyl)phenyl](methyl)phosphono]-butanoic acid; Homo sapiens [Terzyan 2015]
- 6-diazo-5-oxo-L-norleucine (pretreatment of cells completely abolishes the extracellular hydrolysis of lgutathione and glutamine); Helicobacter pylori [Shibayama 2007]
- acivicin; Homo sapiens [Hultberg 2005]
- acivicin (in cells treated with the xenobiotic monochlorobimane, application of acivicin leads to accumulation of glutathione S-bimane conjugates); Arabidopsis thaliana [Grzam 2007]
- acivicin (inhibition of gamma-glutamyltranspeptidase by acivicin causes extensive loss of intracellular glutathione from ARL-16T2 cells, which show a high level of gamma-glutamyl transpeptidase, but produces no effect on glutathione levels in ARL-15C1 cells, which show a low level of gamma-glutamyl transpeptidase. Acivicin treatment causes a transient increase in intracellular glutathione in the ARL-16T2 but not the ARL-15C1 cells); Rattus norvegicus [Meredith 1986]
- Ca2+ (slight inhibition); Toona sinensis [Liu 2016]
- Cu2+ (strong inhibition); Toona sinensis [Liu 2016]
- diclofenac-S-acyl-glutathione (competitive); Bos taurus, Rattus norvegicus [Grillo 2008]
- Mg2+ (slight inhibition); Toona sinensis [Liu 2016]
- Na+ (0.2 M, 80% residual activity); Pseudomonas fluorescens [Kushwaha 2014]
- Na+ (slight inhibition); Toona sinensis [Liu 2016]
- serine borate (competitive, 8fold less effective as an inhibitor of isoform GGT5 than of GGT1; competitive, 8fold less effective as an inhibitor of isoform GGT5 than of GGT1); Homo sapiens [Wickham 2011]
- Zn2+ (strong inhibition); Toona sinensis [Liu 2016]

Ki:
- 4.2 mM for serine borate (pH 7.4, 37°C); Homo sapiens [Wickham 2011]

KM:
- 0.00133 mM for L-glutamine (pH 6.0, 37°C); Helicobacter pylori [Shibayama 2007]
- 0.0088 mM for oxidized glutathione (pH 7.4, 37°C); Homo sapiens [Wickham 2011]
- 0.0102 mM for leukotriene C4 (pH 7.4, 37°C); Homo sapiens [Wickham 2011]
- 0.0105 mM for reduced glutathione (pH 7.4, 37°C); Homo sapiens [Wickham 2011]
- 0.0106 mM for reduced glutathione (pH 7.4, 37°C); Homo sapiens [Wickham 2011]
- 0.0108 mM for leukotriene C4 (pH 7.4, 37°C); Homo sapiens [Wickham 2011]
- 0.0125 mM for L-glutamic acid-(4-nitroanilide) (wild-type, pH 8.0, 25°C); Helicobacter pylori [Boanca 2007]
- 0.0131 mM for S-(4-nitro-benzyl)glutathione (pH 7.4, 37°C); Homo sapiens [Wickham 2011]
- 0.0148 mM for S-(4-nitro-benzyl)glutathione (pH 7.4, 37°C); Homo sapiens [Wickham 2011]
- 0.0182 mM for S-Methylglutathione (pH 7.4, 37°C); Homo sapiens [Wickham 2011]
- 0.0203 mM for L-glutamic acid-(4-nitroanilide) (mutant T398S, pH 8.0, 25°C); Helicobacter pylori [Boanca 2007]
- 0.0334 mM for gamma-glutamyl L-leucine (pH 7.4, 37°C); Homo sapiens [Wickham 2011]
- 0.0346 mM for glutathione sulfonic acid (pH 7.4, 37°C); Homo sapiens [Wickham 2011]
- 0.0426 mM for oxidized glutathione (pH 7.4, 37°C); Homo sapiens [Wickham 2011]
- 0.0457 mM for diclofenac-S-acyl-glutathione (pH 7.4, 37°C); Bos taurus [Grillo 2008]
- 0.0751 mM for glutathione sulfonic acid (pH 7.4, 37°C); Homo sapiens [Wickham 2011]
- 0.099 mM for S-Methylglutathione (pH 7.4, 37°C); Homo sapiens [Wickham 2011]
- 0.181 mM for L-glutamine (pH 8.0, 37°C); Helicobacter pylori [Shibayama 2007]
- 0.23 mM for L-glutamine (pH 7.0, 37°C); Helicobacter pylori [Shibayama 2007]
- 0.37 mM for L-glutamic acid-(4-nitroanilide) (wild-type, pH 8.0, 25°C); Bacillus licheniformis [Chi 2014]
- 0.52 mM for L-glutamine (pH 9.0, 37°C); Helicobacter pylori [Shibayama 2007]
- 0.57 mM for L-glutamic acid-(4-nitroanilide) (mutant DELTAY385-V388, pH 8.0, 25°C); Bacillus licheniformis [Chi 2014]
- 0.74 mM for L-glutamic acid-(4-nitroanilide) (mutant DELTAY385-K394, pH 8.0, 25°C); Bacillus licheniformis [Chi 2014]
- 0.76 mM for L-glutamic acid-(4-nitroanilide) (mutant DELTAY385-P391, pH 8.0, 25°C); Bacillus licheniformis [Chi 2014]
- 0.81 mM for L-glutamic acid-(4-nitroanilide) (mutant DELTAY385-I387, pH 8.0, 25°C); Bacillus licheniformis [Chi 2014]
- 0.918 mM for glutathione (pH 6.0, 37°C); Helicobacter pylori [Shibayama 2007]
- 1.06 mM for L-glutamic acid-(4-nitroanilide) (mutant DELTAY385-I396, pH 8.0, 25°C); Bacillus licheniformis [Chi 2014]

kcat:
- 12.45 s-1 for L-glutamic acid-(4-nitroanilide) (wild-type, pH 8.0, 25°C); Bacillus licheniformis [Chi 2014]
- 2.09 s-1 for L-glutamic acid-(4-nitroanilide) (mutant DELTAY385-I396, pH 8.0, 25°C); Bacillus licheniformis [Chi 2014]
- 24.41 s-1 for L-glutamic acid-(4-nitroanilide) (mutant DELTAY385-V388, pH 8.0, 25°C); Bacillus licheniformis [Chi 2014]
- 3.01 s-1 for L-glutamic acid-(4-nitroanilide) (mutant DELTAY385-K394, pH 8.0, 25°C); Bacillus licheniformis [Chi 2014]
- 4.74 s-1 for L-glutamic acid-(4-nitroanilide) (mutant DELTAY385-P391, pH 8.0, 25°C); Bacillus licheniformis [Chi 2014]
- 55.11 s-1 for L-glutamic acid-(4-nitroanilide) (mutant DELTAY385-I387, pH 8.0, 25°C); Bacillus licheniformis [Chi 2014]

kcat/KM:
- 1.97 mM-1 s-1 for L-glutamic acid-(4-nitroanilide) (mutant DELTAY385-I396, pH 8.0, 25°C); Bacillus licheniformis [Chi 2014]
- 27.22 mM-1 s-1 for L-glutamic acid-(4-nitroanilide) (wild-type, pH 8.0, 25°C); Bacillus licheniformis [Chi 2014]
- 4.09 mM-1 s-1 for L-glutamic acid-(4-nitroanilide) (mutant DELTAY385-K394, pH 8.0, 25°C); Bacillus licheniformis [Chi 2014]
- 43.03 mM-1 s-1 for L-glutamic acid-(4-nitroanilide) (mutant DELTAY385-V388, pH 8.0, 25°C); Bacillus licheniformis [Chi 2014]
- 6.2 mM-1 s-1 for L-glutamic acid-(4-nitroanilide) (mutant DELTAY385-P391, pH 8.0, 25°C); Bacillus licheniformis [Chi 2014]
- 67.92 mM-1 s-1 for L-glutamic acid-(4-nitroanilide) (mutant DELTAY385-I387, pH 8.0, 25°C); Bacillus licheniformis [Chi 2014]

Specific activity:
- 1.8 µmol/min/mg (purified recombinant His6-tagged enzyme, substrate L-gamma-glutamyl-4-nitroanilide, pH 9.0, 40°C); Bacillus licheniformis [Lee 2017]
- 31.06 µmol/min/mg (pH 8.0, 50°C); Pseudomonas fluorescens, Pseudomonas protegens [Kushwaha 2014]
- 5 µmol/min/mg (purified recombinant His6-tagged enzyme, substrate L-gamma-glutamyl-4-nitroanilide, pH 9.0, 40°C); Bacillus subtilis [Lee 2017]
- 6.3 µmol/min/mg (purified recombinant His6-tagged enzyme, substrate L-gamma-glutamyl-4-nitroanilide, pH 9.0, 40°C); Bacillus velezensis [Lee 2017]
- 6.7 µmol/min/mg (purified recombinant His6-tagged enzyme, substrate L-gamma-glutamyl-4-nitroanilide, pH 9.0, 40°C); Bacillus amyloliquefaciens [Lee 2017]

Function:
- evolution (phylogenetic analysis of gamma-glutamyltranspeptidase proteins from different organisms divides the gamma-glutamyltranspeptidases into various clades and offers several interesting insights into the evolution and relatedness of these gamma-glutamyltranspeptidases. The present study focuses on the residues that are highly specific to each gamma-glutamyltranspeptidase subfamily and underlines their importance in imparting unique functional properties to the gamma-glutamyltranspeptidase proteins of each clade. The present study highlights the clade specific variation in the GXXGG motif, where SP (XX) of bacterial gamma-glutamyltranspeptidases is substituted by VM, CA, AS in extremophilic bacteria, archaea, and eukaryotes respectively, which could explain the differences in rates of enzyme reaction in gamma-glutamyltranspeptidases of these clades as this motif is known to be involved in gamma-glutamyltranspeptidase-substrate complex intermediate formation and the rate of final product release. Many sites predicted to be contributing to type 2 functional divergence are quite often found lining the substrate binding cavity and are close to the highly conserved known functional residues. This implies that they may be affecting the biochemical environment of the binding cavity and influencing the catalytic residues, thereby contributing to the functional differences among gamma-glutamyltranspeptidase-like proteins of various clades); Bacillus subtilis, Halalkalibacterium halodurans, Homo sapiens, Escherichia coli, Helicobacter pylori, Bacillus anthracis, Thermoplasma acidophilum, Saccharomyces cerevisiae [Verma 2015]
- evolution (the deduced amino acid sequence of Bacillus amyloliquefaciens BaGGT469 is almost identical to that of Bacillus amyloliquefaciens BaGGT42 with the exception of only two amino acid residues (Val349Ile and Ser383Ala)); Bacillus amyloliquefaciens, Bacillus velezensis [Lee 2017]
- metabolism (capacity of the enzyme to cleave GSH conjugates of both aromatic and aliphatic diisocyanates, suggesting a potential role in their metabolism); Homo sapiens [Wisnewski 2016]
- metabolism (in the presence of 1alpha,25-dihydroxyvitamin D3, gamma-glutamyl transpeptidase activity is significantly increased in LLC-PK1 cells, with an increase in enzymic activity also found in the cell medium. While the stimulatory effect of 1-hydroxyvitamin D3 is similar to that of 1alpha,25-dihydroxyvitamin D3, vitamin D3 and 25-hydroxyvitamin D3 have no effect on activity. The increase in activity is due to prolonged turnover); Sus scrofa [Ito 2014]
- metabolism (primary enzyme of the mercapturic acid pathway); Homo sapiens [Wisnewski 2016]
- metabolism (the enzyme plays a role in asthma, reperfusion injury, and cancer); Homo sapiens [Terzyan 2015]
- physiological function (construction of stably transfected NIH/3T3 mouse fibroblasts that express the enzyme in its proper orientation on the outer surface of the cell. NIH/3T3 fibroblasts require cysteine for growth and are unable to use extracellular glutathione as a source of cysteine. NIH/3T3 fibroblasts expressing the enzyme are able to grow in cysteine-free medium supplemented with glutathione. Cysteine derived from the cleavage of extracellular glutathione can be used to maintain intracellular levels of glutathione, and cells are able to replenish intracellular glutathione when incubated in cysteine-free medium containing glutathione); Homo sapiens [Hanigan 1993]
- physiological function (enzyme calatyzes the first step in vacuolar degradation of glutathione conjugates. In Arabidopsis thaliana, degradation of glutathione S-conjugates strictly occurs by the ordered removal of Glu first and Gly second. Hydrolysis of glutathione S-bimane is blocked in enzyme null mutants); Arabidopsis thaliana [Grzam 2007]
- physiological function (enzyme catalyzes the obligate initial step in glutathione conjugate metabolism. Enzyme disruption plants grown on soil under normal conditions until they set seed do not display visible differences compared with wild-type plants); Arabidopsis thaliana [Ohkama-Ohtsu 2008]
- physiological function (enzyme gamma-glutamyl transpeptidase and a L-Cys-Gly dipeptidase catalyse the complete hydrolysis of glutathione stored in the central vacuole of the yeast cell, prior to release of its constitutive amino acids L-glutamate, L-cysteine and glycine into the cytoplasm); Saccharomyces cerevisiae [Mehdi 2001]
- physiological function (enzyme is important in utilizing glutathione as the sole sulfur source in Bacillus subtilis. With glutathione as a sulfur source, the growth of enzyme deletion mutants is dramatically reduced compared to that of the wild type. Findings suggest that extracellular enzyme catalyzes the hydrolysis of the gamma-glutamyl linkage of exogenous glutathione and then cysteinylglycine is utilized as a sulfur source in the cell); Bacillus subtilis [Minami 2004]
- physiological function (extracellular cleavage of glutathione by the enzyme leads to reactive oxygen species production, depending on the generation and enhanced reactivity of cysteinylglycine. This production of reactive oxygen species induces the NF-kappaB-binding and transactivation activities. The induction mimicks the one observed by H2O2 and is inhibited by catalase); Homo sapiens [Accaoui 2000]
- physiological function (gamma-glutamyl transpeptidase (GGT) is a widely distributed enzyme from bacteria to plants and mammals that catalyzes the cleavage of the gamma-glutamyl linkage of gamma-glutamyl compounds, such as glutathione and transfer of the gamma-glutamyl residue either to amino acid or peptides (transpeptidation, EC 2.3.2.2) or water (hydrolysis). GGT catalyzes the release of the glutamic acid moiety from (S,S)-gamma-glutamyl-(cis-S-1-propenyl)-thioglycine, a flavor precursor found in Toona sinensis. Toona sinensis shoots and young leaves with unique aroma are consumed as a delicious seasonal vegetable in China. GGT may play an important role in the formation of volatile sulfur-containing compounds, including propene thiol which determines the characteristic aroma of Toona sinensis vegetables); Toona sinensis [Liu 2016]
- physiological function (gamma-glutamyl transpeptidase 1 is essential in cysteine homeostasis); Homo sapiens [Terzyan 2015]
- physiological function (gamma-glutamyl transpeptidase plays a key role in the balance of glutathione by breaking down extracellular glutathione); Homo sapiens [Zhou 2018]
- physiological function (gamma-glutamyltranspeptidase (GGT) catalyzes the cleavage of gamma-glutamyl compounds and the transfer of gamma-glutamyl moiety to water or to amino acid/peptide acceptors); Bacillus licheniformis, Bacillus subtilis, Bacillus amyloliquefaciens, Bacillus velezensis [Lee 2017]
- physiological function (gene deletion mutants overproduce sclerotial initials that are arrested in further development or eventually produce sclerotia with aberrant rind layers. During incubation for carpogenic germination, these sclerotia decay and fail to produce apothecia. Total glutathione accumulation is approximately 10fold higher and H2O2 hyperaccumulates in deletion mutant sclerotia compared with the wild type. Production of compound appressoria is also negatively affected. On host plants, these mutants exhibit a defect in infection efficiency and a delay in initial symptom development unless the host tissue is wounded prior to inoculation); Sclerotinia sclerotiorum [Li 2012]
- physiological function (inhibition of gamma-glutamyltranspeptidase by acivicin causes extensive loss of intracellular glutathione from ARL-16T2 cells, which show a high level of gamma-glutamyl transpeptidase, but produces no effect on glutathione levels in ARL-15C1 cells, which show a low level of gamma-glutamyl transpeptidase. Acivicin treatment causes a transient increase in intracellular glutathione in the ARL-16T2 but not the ARL-15C1 cells, further suggesting that the enzyme catalyzes intracellular glutathione recycling to supply cysteine for cellular functions in the tumorigenic ARL-16T2 cell line); Rattus norvegicus [Meredith 1986]
- physiological function (it is proposed that the function of this enzyme is not to degrade, but to produce, gamma-glutamyl compounds which may be related to the utilization of extracellular peptides and amino-acids in carbon stressed cultures); Aspergillus nidulans [Spitzmüller 2016]
- physiological function (lysate from a gamma-glutamyl transpeptidase Ggt mutant strain shows a decrease of the capacity to inhibit Jurkat T cell proliferation. Incubation of Jurkat T cells with recombinantly expressed Ggt results in an impaired proliferation, and cell death is involved. A similar but more pronounced inhibitory effect is also seen on primary murine CD4+ T cells, CD8+ T cells, and CD19+ B cells. Supplementation with glutamine restores normal proliferation of the cells, whereas supplementation with reduced glutathione strengthens the enzyme-mediated inhibition of proliferation. Ggt treatment abolishes secretion of IL-4 and IL-17 by CD4+ T cells, without affecting secretion of IFN-gamma. Helicobacter suis outer membrane vesicles are a possible delivery route of Ggt to lymphocytes residing in the deeper mucosal layers); Helicobacter suis [Zhang 2013]
- physiological function (mutagenic effect of glutathione follows a model of an indirect mechanism, i.e. cleavage of glutathione by gamma-glutamyltranspeptidase, followed by facile autooxidation of the resulting cysteinylglycine, with the production of free radicals which lead to the (pen)ultimate mutagen, H2O2); Salmonella enterica subsp. enterica serovar Typhimurium [Stark 1988]
- physiological function (one of the principle physiological functions of the enzyme is to enable Helicobacter pylori cells to utilize extracellular glutamine and glutathione as a source of glutamate. Helicobacter pylori cells are unable to take up extracellular glutamine and glutathione directly. Instead, these substances are hydrolysed to glutamate by the action of the enzyme outside the cells); Helicobacter pylori [Shibayama 2007]
- physiological function (the enzyme is a virulence factor); Helicobacter pylori, Bacillus anthracis [Verma 2015]
- physiological function (the relatively small increase of glutathione amount in the presence of oxidative and electrophilic agents such as hydrogen peroxide or N-ethylmaleimide compared to other thiol reactive agents is not due to increased gamma-glutamyltranspeptidase-mediated degradation of glutathione); Homo sapiens [Hultberg 2005]

Enzyme: EC 3.4.19.13: glutathione gamma-glutamate hydrolase.
Class: Hydrolases > Acting on peptide bonds (peptidases) > Omega peptidases
Synonyms: At4g29210, BaGGT42, BaGGT469, BlGGT13, BsGGT168, gamma-glutamyl transpeptidase, gamma-glutamyl-transpeptidase, gamma-GT, GGT, GGT-1, GGT1, GGT3, GGT4, GGT5, hp1118, More
BRENDA pathways: glutathione metabolism
KEGG pathways: Glutathione metabolism
MetaCyc pathways: 4-hydroxy-2-nonenal detoxification; S-(6-hydroxy-4-methylhexan-4-yl)-L-cysteinylglycine biosynthesis; felinine and 3-methyl-3-sulfanylbutan-1-ol biosynthesis; glutathione degradation (DUG pathway); glutathione-mediated detoxification I; glutathione-mediated detoxification II; indole glucosinolate activation (intact plant cell)
Protein:
- Saccharomyces cerevisiae, Bos taurus, Rattus norvegicus, Homo sapiens, Salmonella enterica subsp. enterica serovar Typhimurium, Escherichia coli, Sus scrofa, Sclerotinia sclerotiorum, Bacillus subtilis, Bacillus subtilis BEST7613, Halalkalibacterium halodurans, Aspergillus nidulans, Aspergillus nidulans FGSC A26, Toona sinensis [Mehdi 2001, Grillo 2008, Enoiu 2002, Accaoui 2000, Hanigan 1993, Hultberg 2005, Stark 1988, Grillo 2001, Meredith 1986, Nakajima 2014, Ito 2014, Li 2012, Verma 2015, Spitzmüller 2016, Liu 2016]
- A0A1S5V3K5 (Bacillus amyloliquefaciens strain SMB469 with high GGT activity is isolated from a Korean traditional fermented soy food, Doenjang); Bacillus amyloliquefaciens, Bacillus amyloliquefaciens SMB469 [Lee 2017]
- A9YTT0; Bacillus licheniformis, Bacillus licheniformis ER-15 [Chi 2014, Bindal 2017]
- capD (Q51693); Bacillus anthracis [Verma 2015]
- ECM38 (Q05902); Saccharomyces cerevisiae, Saccharomyces cerevisiae ATCC 204508 [Verma 2015]
- ggt (A7Z5E0); Bacillus velezensis, Bacillus velezensis BGSC 10A6, Bacillus velezensis DSM 23117, Bacillus velezensis FZB42 [Lee 2017]
- ggt (D5LUP7); Helicobacter suis [Zhang 2013]
- ggt (L7Z147) (enzyme displays both glutathione hydrolase and gamma-glutamyl transpeptidase activity, EC 2.3.2.2); Pseudomonas protegens, Pseudomonas protegens PfT-1 [Kushwaha 2014]
- ggt (P18956); Escherichia coli, Escherichia coli K12 [Okada 2007, Okada 2006, Verma 2015]
- ggt (P54422); Bacillus subtilis, Bacillus subtilis 168 [Minami 2004, Lee 2017]
- ggt (P54422) (enzyme displays both glutathione hydrolase and gamma-glutamyl transpeptidase activity, EC 2.3.2.2); Bacillus subtilis, Bacillus subtilis 168 [Ida 2014]
- ggt (Q65KZ6); Bacillus licheniformis, Bacillus licheniformis ATCC 14580, Bacillus licheniformis DSM 13, Bacillus licheniformis Gibson 46, Bacillus licheniformis JCM 2505, Bacillus licheniformis NBRC 12200, Bacillus licheniformis NCIMB 9375, Bacillus licheniformis NRRL NRS-1264 [Lee 2017]
- GGT1 (P19440); Homo sapiens [Zhou 2018, Verma 2015, Terzyan 2015, Wisnewski 2016]
- GGT1 (P19440), GGT5 (P36269); Homo sapiens [Wickham 2011]
- GGT3 (Q9M0G0); Arabidopsis thaliana [Grzam 2007, Ohkama-Ohtsu 2008]
- ggt_2 (Q4KIM5) (enzyme displays both glutathione hydrolase and gamma-glutamyl transpeptidase activity, EC 2.3.2.2); Pseudomonas fluorescens, Pseudomonas fluorescens Pf-5 [Kushwaha 2014]
- HP_1118 (O25743); Helicobacter pylori [Boanca 2007]
- HP_1118 (O25743) (enzyme catalyses both gamma-glutamyl transfer, reaction of EC 2.3.2.2, and hydrolysis reactions at the same time); Helicobacter pylori [Shibayama 2007]
- Q9F5N9; Helicobacter pylori [Verma 2015]
- Ta0994 (Q9HJH4); Thermoplasma acidophilum, Thermoplasma acidophilum ATCC 25905 [Verma 2015]

References:
[Mehdi 2001] Mehdi, K.; Thierie, J.; Penninckx, M.J. gamma-Glutamyl transpeptidase in the yeast Saccharomyces cerevisiae and its role in the vacuolar transport and metabolism of glutathione (2001), Biochem. J., 359, 631-637.
[Okada 2007] Okada, T.; Suzuki, H.; Wada, K.; Kumagai, H.; Fukuyama, K. Crystal structure of the gamma-glutamyltranspeptidase precursor protein from Escherichia coli. Structural changes upon autocatalytic processing and implications for the maturation mechanism (2007), J. Biol. Chem., 282, 2433-2439.
[Okada 2006] Okada, T.; Suzuki, H.; Wada, K.; Kumagai, H.; Fukuyama, K. Crystal structures of gamma-glutamyltranspeptidase from Escherichia coli, a key enzyme in glutathione metabolism, and its reaction intermediate (2006), Proc. Natl. Acad. Sci. USA, 103, 6471-6476.
[Grzam 2007] Grzam, A.; Martin, M.N.; Hell, R.; Meyer, A.J. gamma-Glutamyl transpeptidase GGT4 initiates vacuolar degradation of glutathione S-conjugates in Arabidopsis (2007), FEBS Lett., 581, 3131-3138.
[Ohkama-Ohtsu 2008] Ohkama-Ohtsu, N.; Oikawa, A.; Zhao, P.; Xiang, C.; Saito, K.; Oliver, D.J. A gamma-glutamyl transpeptidase-independent pathway of glutathione catabolism to glutamate via 5-oxoproline in Arabidopsis (2008), Plant Physiol., 148, 1603-1613.
[Grillo 2008] Grillo, M.P.; Hua, F.; March, K.L.; Benet, L.Z.; Knutson, C.G.; Ware, J.A. Gamma-glutamyltranspeptidase-mediated degradation of diclofenac-S-acyl-glutathione in vitro and in vivo in rat (2008), Chem. Res. Toxicol., 21, 1933-1938.
[Wickham 2011] Wickham, S.; West, M.; Cook, P.; Hanigan, M. Gamma-glutamyl compounds: Substrate specificity of gamma-glutamyl transpeptidase enzymes (2011), Anal. Biochem., 414, 208-214.
[Enoiu 2002] Enoiu, M.; Herber, R.; Wennig, R.; Marson, C.; Bodaud, H.; Leroy, P.; Mitrea, N.; Siest, G.; Wellman, M. gamma-Glutamyltranspeptidase-dependent metabolism of 4-hydroxynonenal-glutathione conjugate (2002), Arch. Biochem. Biophys., 397, 18-27.
[Accaoui 2000] Accaoui, M.; Enoiu, M.; Mergny, M.; Masson, C.; Dominici, S.; Wellman, M.; Visvikis, A. Gamma-glutamyltranspeptidase-dependent glutathione catabolism results in activation of NF-kB (2000), Biochem. Biophys. Res. Commun., 276, 1062-1067.
[Hanigan 1993] Hanigan, M.; Ricketts, W. Extracellular glutathione is a source of cysteine for cells that express gamma-glutamyl transpeptidase (1993), Biochemistry, 32, 6302-6306.
[Hultberg 2005] Hultberg, M.; Hultberg, B. Glutathione turnover in human cell lines in the presence of agents with glutathione influencing potential with and without acivicin inhibition of gamma-glutamyltranspeptidase (2005), Biochim. Biophys. Acta, 1726, 42-47.
[Stark 1988] Stark, A.; Zeiger, E.; Pagano, D. Glutathione mutagenesis in Salmonella typhimurium is a gamma-glutamyltranspeptidase-enhanced process involving active oxygen species (1988), Carcinogenesis, 9, 771-777.
[Grillo 2001] Grillo, M.; Benet, L. Interaction of gamma-glutamyltranspeptidase with clofibryl-S-acyl-glutathione in vitro and in vivo in rat (2001), Chem. Res. Toxicol., 14, 1033-1040.
[Minami 2004] Minami, H.; Suzuki, H.; Kumagai, H. gamma-Glutamyltranspeptidase, but not YwrD, is important in utilization of extracellular glutathione as a sulfur source in Bacillus subtilis (2004), J. Bacteriol., 186, 1213-1214.
[Meredith 1986] Meredith, M.; Williams, G. Intracellular glutathione cycling by gamma-glutamyl transpeptidase in tumorigenic and nontumorigenic cultured rat liver cells (1986), J. Biol. Chem., 261, 4986-4992.
[Boanca 2007] Boanca, G.; Sand, A.; Okada, T.; Suzuki, H.; Kumagai, H.; Fukuyama, K.; Barycki, J.J. Autoprocessing of Helicobacter pylori gamma-glutamyltranspeptidase leads to the formation of a threonine-threonine catalytic dyad (2007), J. Biol. Chem., 282, 534-541.
[Shibayama 2007] Shibayama, K.; Wachino, J.; Arakawa, Y.; Saidijam, M.; Rutherford, N.; Henderson, P. Metabolism of glutamine and glutathione via gamma-glutamyltranspeptidase and glutamate transport in Helicobacter pylori: Possible significance in the pathophysiology of the organism (2007), Mol. Microbiol., 64, 396-406.
[Ida 2014] Ida, T.; Suzuki, H.; Fukuyama, K.; Hiratake, J.; Wada, K. Structure of Bacillus subtilis ?-glutamyltranspeptidase in complex with acivicin: diversity of the binding mode of a classical and electrophilic active-site-directed glutamate analogue. (2014), Acta Crystallogr. Sect. D, 70, 607-614.
[Kushwaha 2014] Kushwaha, N.; Srivastava, S. Gamma-glutamyl transpeptidase from two plant growth promoting rhizosphere fluorescent pseudomonads (2014), Antonie van Leeuwenhoek, 105, 45-56.
[Chi 2014] Chi, M.C.; Lo, Y.H.; Chen, Y.Y.; Lin, L.L.; Merlino, A. gamma-Glutamyl transpeptidase architecture: Effect of extra sequence deletion on autoprocessing, structure and stability of the protein from Bacillus licheniformis (2014), Biochim. Biophys. Acta, 1844, 2290-2297.
[Nakajima 2014] Nakajima, M.; Watanabe, B.; Han, L.; Shimizu, B.; Wada, K.; Fukuyama, K.; Suzuki, H.; Hiratake, J. Glutathione-analogous peptidyl phosphorus esters as mechanism-based inhibitors of gamma-glutamyl transpeptidase for probing cysteinyl-glycine binding site (2014), Bioorg. Med. Chem., 22, 1176-1194.
[Ito 2014] Ito, R.; Ihara, H.; Okada, T.; Ikeda, Y. 1alpha,25-Dihydroxyvitamin D3 enhances gamma-glutamyl transpeptidase activity in LLC-PK1 porcine kidney epithelial cells (2014), Mol. Med. Rep., 10, 2111-2115.
[Li 2012] Li, M.; Liang, X.; Rollins, J. Sclerotinia sclerotiorum gamma-glutamyl transpeptidase (Ss-Ggt1) is required for regulating glutathione accumulation and development of sclerotia and compound appressoria (2012), Mol. Plant Microbe Interact., 25, 412-420.
[Zhang 2013] Zhang, G.; Ducatelle, R.; Pasmans, F.; DHerde, K.; Huang, L.; Smet, A.; Haesebrouck, F.; Flahou, B. Effects of Helicobacter suis gamma-glutamyl transpeptidase on lymphocytes: modulation by glutamine and glutathione supplementation and outer membrane vesicles as a putative delivery route of the enzyme (2013), PLoS ONE, 8, e77966.
[Zhou 2018] Zhou, L.; Kang, Q.; Hu, O.; Yu, L. Ultrasensitive detection of glutathione based on liquid crystals in the presence of gamma-glutamyl transpeptidase (2018), Anal. Chim. Acta, 1040, 187-195 .
[Verma 2015] Verma, V.V.; Gupta, R.; Goel, M. Phylogenetic and evolutionary analysis of functional divergence among Gamma glutamyl transpeptidase (GGT) subfamilies (2015), Biol. Direct, 10, 49 .
[Terzyan 2015] Terzyan, S.S.; Burgett, A.W.; Heroux, A.; Smith, C.A.; Mooers, B.H.; Hanigan, M.H. Human gamma-glutamyl transpeptidase 1 structures of the free enzyme, inhibitor-bound tetrahedral transition states, and glutamate-bound enzyme reveal novel movement within the active site during catalysis (2015), J. Biol. Chem., 290, 17576-17586 .
[Bindal 2017] Bindal, S.; Sharma, S.; Singh, T.P.; Gupta, R. Evolving transpeptidase and hydrolytic variants of gamma-glutamyl transpeptidase from Bacillus licheniformis by targeted mutations of conserved residue Arg109 and their biotechnological relevance (2017), J. Biotechnol., 249, 82-90 .
[Spitzmüller 2016] Spitzmüller, Z.; Gonda, S.; Kiss-Szikszai, A.; Vasas, G.; Pocsi, I.; Emri, T. Characterization of extracellular gamma-glutamyl transpeptidase from Aspergillus nidulans (2016), Mycoscience, 57, 400-403 .
[Wisnewski 2016] Wisnewski, A.V.; Liu, J.; Nassar, A.F. In vitro cleavage of diisocyanate-glutathione conjugates by human gamma-glutamyl transpeptidase-1 (2016), Xenobiotica, 46, 726-732 .
[Liu 2016] Liu, C.; Jia, J.; Wang, H.; Xue, L.; Kong, Y.; Wang, F. Purification and characterization of a flavor-related enzyme, gamma-glutamyl-transpeptidase, from Toona sinensis leaves (2016), J. Hortic. Sci. Biotechnol., 91, 611-618 .
[Lee 2017] Lee, J.; Lee, J.; Nam, G.; Son, B.; Jang, M.; Lee, S.; Hurh, B.; Kim, T. Heterologous expression and enzymatic characterization of gamma-glutamyltranspeptidase from Bacillus amyloliquefaciens (2017), J. Microbiol., 55, 147-152 .